Pathway figure: Proposed model for the roles of autophagy and GCN2 in TM-induced BCAA starvation and TM tolerance
Paper: Autophagy contributes to sulfonylurea herbicide tolerance via GCN2-independent regulation of amino acid homeostasis. Lun Zhao, et al. Autophagy. 2018;14(4):702-714. PMC5959326, F6

Caption: Proposed model for the roles of autophagy and GCN2 in TM-induced BCAA starvation and TM tolerance. (A) The TOR-autophagy pathway in wild-type plants. As in the wild-type plants (control), the availability of BCAA was sufficient; TOR, a sensor and regulator of amino acid availability, repressed autophagy; and the cells maintained autophagy at its basal level. TORC, TOR complex. (B) Roles of autophagy and GCN2 in TM-treated wild-type plants. TM targeted the first enzyme (ALS) in BCAA biosynthesis, resulting in BCAA starvation in cells. Subsequently, both the autophagy and GCN2 pathways were activated by TM-induced BCAA starvation. BCAA starvation probably activates autophagy through inhibition of TOR. Autophagy degrades proteins and organelles to recycle amino acids and other building blocks, which contribute to the replenishment of free BCAA. In parallel, GCN2 is also activated by BCAA starvation through uncharged-tRNAs to phosphorylate EIF2A. GCN2 probably plays a role in the maintenance of BCAA levels, by its ability to reduce global protein synthesis and/or activate amino acid biosynthesis genes. Therefore, gcn2 and atg mutants were more sensitive than wild-type plants under TM-induced BCAA starvation conditions. 2OB, 2-ketobutyrate; Pyr, pyruvate; Ile, isoleucine; Val, valine; Leu, leucine. (C and D) Roles of autophagy and GCN2 in plants with classic resistance or tolerance subjected to TM treatment. In csr1-1D-overexpression lines, BCAA were sufficient even after TM treatment; autophagy and GCN2 were not activated in the TM-treated plants, suggesting that these pathways may not be required in target-site resistance plants subjected to sulfonylurea herbicide treatment (C). In contrast, BCAA starvation still occurred in TM-treated Bel- overexpression lines, and subsequently the autophagy and GCN2 pathways were activated, suggesting that the effects of TM cannot be completely reversed by metabolic tolerance, and autophagy- and GCN2-mediated TM tolerances are still required in metabolic-tolerant plants (D).
